Reaction: S-adenosyl-L-homocysteine + tRNA containing 5-methylcytosine = S-adenosyl-L-methionine + a cytidine1402 in 16S rRNA
Not balanced or not checked.

The same reaction in each source database:
- ModelSEED: S-Adenosyl-L-methionine + 16S-rRNA-cytidine1402 = S-Adenosyl-homocysteine + H+ + tRNA containing 5-methylcytosine

Names: 25S rRNA (cytosine(2870)-C(5))-methyltransferase; 25S rRNA (cytosine(2278)-C(5))-methyltransferase
EC numbers: 2.1.1.310 (25S rRNA (cytosine(2870)-C(5))-methyltransferase); 2.1.1.311 (25S rRNA (cytosine(2278)-C(5))-methyltransferase)
Source identifiers: ModelSEED rxn43983
MetaNetX MNXR185469
